Rassf6 (MGI:MGI:1920496)
Organism: Mus musculus
Type: Gene Ontology causal activity model

Annotated activities:
- Rassf6 acts causally upstream of or within positive regulation of apoptotic process [PMID 17404571]
Other statements:
- Rassf6 has no recorded location [GO_REF:0000015]